dimethyl sulfide degradation III (oxidation) (MetaCyc pathway)

1 reaction in ModelSEED biochemistry, ordered through shared intermediates.

1. H2O + Methyl sulfide + 2 Oxidized-cytochromes-c2 <=> 2 H+ + DMSO + 2 Reduced-cytochromes-c2
  Ddh (gene name), rxn25825; EC 1.8.2.4

Classes: Dimethylsulfide Degradation; Sulfur Compound Metabolism; Inorganic Nutrient Metabolism; Degradation/Utilization/Assimilation